Organism: Sodalis glossinidius (strain morsitans)

Sub-pathway: 3-deoxy-D-manno-octulosonate from D-ribulose 5-phosphate
Step 2 of 3: 2-dehydro-3-deoxyphosphooctonate aldolase, gene kdsA (SG1873), UniProt Q2NRS7, EC 2.5.1.55
  D-arabinose 5-phosphate + phosphoenolpyruvate + H2O = 3-deoxy-alpha-D-manno-2-octulosonate-8-phosphate + phosphate [RHEA:14053]
  Location: Cytoplasm
  Evidence for the pathway: by sequence model

Pathway: 3-deoxy-D-manno-octulosonate biosynthesis (carbohydrate biosynthesis) in Sodalis glossinidius (strain morsitans).
